Relations of Homo sapiens LCOR in Comparative Toxicogenomics Database, through Pathway Commons
This database curates links between chemicals and genes. Its gene-to-gene pairs are inferred by rule, often only because both genes are linked to the same chemical, so the cited papers may not show a direct effect.

LCOR has its expression controlled by NOG [PMID 27188386].
LCOR has its state changed by ADIPOQ [PMID 19081562, 23665804, 29389661, 32088792]; AKR1C3 [PMID 19010312, 20036328, 23665804, 29389661, 32088792]; BMP15 [PMID 22366471, 23665804, 29389661, 32088792]; BMP2 [PMID 23313114, 23665804, 29389661, 32088792]; CGA [PMID 19501113, 20378682, 22451503, 23665804, 29389661, 32088792]; CGB3 [PMID 8263139, 18191855, 19368227, 20130263, 22429990, 22461451 and 4 more]; CGB5 [PMID 8263139, 18191855, 19368227, 20130263, 22429990, 22461451 and 4 more]; CGB8 [PMID 8263139, 18191855, 19368227, 20130263, 22429990, 22461451 and 4 more]; COMT [PMID 15288375, 23665804, 29389661, 32088792]; CYP19A1 [PMID 9435150, 16024248, 16030167, 16054388, 16569475, 21259292 and 6 more]; CYP1A1 [PMID 23665804, 29389661, 31374317, 32088792]; CYP2C19 [PMID 9714305, 23665804, 29389661, 32088792]; ESR1 [PMID 16061840, 23665804, 29389661, 32088792]; ESRRA [PMID 20351196, 23665804, 29389661, 32088792]; FGF8 [PMID 23665804, 29389661, 32088792]; FGF9 [PMID 22798350, 23665804, 29389661, 32088792]; FSHB [PMID 8263139, 17028438, 18535249, 19081562, 19501113, 22067323 and 14 more]; GDF9 [PMID 22366471, 23665804, 29389661, 32088792]; HSD17B1 [PMID 16054388, 18855374, 23665804, 29389661, 32088792]; HSD17B12 [PMID 16166196, 17280614, 17641292, 23665804, 29389661, 32088792]; HSD17B2 [PMID 16054388, 23665804, 29389661, 32088792]; HSD17B4 [PMID 16054388, 23665804, 29389661, 32088792]; HSD17B7 [PMID 16054388, 23665804, 29389661, 32088792]; IGF1 [PMID 17656051, 19081562, 21239528, 21315524, 22798350, 23152920 and 4 more]; IGF2 [PMID 23665804, 24055520, 29389661, 32088792].
LCOR has its state changed by LHB [PMID 8263139, 19394185, 23433069, 23665804, 29389661, 32088792]; NAMPT [PMID 23315983, 23665804, 29389661, 32088792]; PRL [PMID 2943108, 12650681, 23665804, 29389661, 32088792]; SULT1E1 [PMID 23665804, 29389661, 32088792]; TGFB1 [PMID 18635743, 23665804, 29389661, 32088792]; TNF [PMID 16030167, 23665804, 29389661, 32088792].
LCOR is affected by (-)-demecolcine [PMID 23649840]; 1-nitropyrene [PMID 19041380]; 17beta-estradiol [PMID 23019147, 23665804, 29389661, 31614463, 32088792]; 17beta-hydroxy-17-methylestra-4,9,11-trien-3-one [PMID 28751236]; 2,3,7,8-tetrachlorodibenzodioxine [PMID 21296121, 24058054]; 4,4'-sulfonyldiphenol [PMID 29389661]; Aflatoxin B2 alpha [PMID 30157460]; FR900359 [PMID 37730182]; Lactic Acid [PMID 30851411]; Resveratrol [PMID 26667767]; Vincristine [PMID 23649840]; aflatoxin B1 [PMID 27153756, 30157460]; all-trans-retinoic acid [PMID 33167477]; benzo[a]pyrene [PMID 27901495]; benzo[a]pyrene diol epoxide I [PMID 20018196, 26238291]; benzo[e]pyrene [PMID 30157460]; bisphenol A [PMID 28751236]; caffeine [PMID 35688186]; copper(II) sulfate [PMID 19549813]; coumarin [PMID 35688186]; cyclosporin A [PMID 25562108]; dicrotophos [PMID 28302478]; dorsomorphin [PMID 27188386]; ethyl methanesulfonate [PMID 23649840]; formaldehyde [PMID 23649840].
LCOR is affected by hydrogen peroxide [PMID 21179406]; leflunomide [PMID 28988120]; lipopolysaccharide [PMID 26667767]; methapyrilene [PMID 30157460]; methyl methanesulfonate [PMID 23649840]; methylmercury chloride [PMID 28001369]; paracetamol [PMID 21420995]; phenylmercury acetate [PMID 26272509, 27188386]; testosterone [PMID 33359661]; trichostatin A [PMID 24935251]; urethane [PMID 28818685]; valproic acid [PMID 23179753, 25979313, 27188386, 28001369, 29427782].
LCOR is in a complex with AR; ESR1.